Kinetic measurements of one enzymatic reaction
Trypanosoma cruzi: cruzipain (EC 3.4.22.51).
  - forward direction; rate law Michaelis-Menten; recombinant; pH 6.5, 30 °C; Km(2-Aminobenzoyl-KLRFFKQ-N-(2,4-dinitrophenyl)ethylenediamine) 4.6e-06 M, kcat 9.7 s^-1, kcat/Km(2-Aminobenzoyl-KLRFFKQ-N-(2,4-dinitrophenyl)ethylenediamine) 2.109e+06 M^-1 s^-1

Reaction: H2O + 2-Aminobenzoyl-KLRFFKQ-N-(2,4-dinitrophenyl)ethylenediamine <-> 2-Aminobenzoyl-KLR + FFKQ-N-(2,4-dinitrophenyl)ethylenediamine (SABIO-RK)
MetaNetX Reaction: MNXR130641